Pathway figure: Necrosis Links Neurodegeneration and Neuroinflammation in Neurodegenerative Disease
Paper: Necrosis Links Neurodegeneration and Neuroinflammation in Neurodegenerative Disease. Hidenori Homma, et al. Int J Mol Sci. 2024 Apr;25(7):3636. PMC11012149, F2
Candidate Homo sapiens genes, from OCR of the figure and alias matching: AIP, CAD, FAS, IGF1R, HTT, HMGB1, TLR4, NLRP1, NLRP3, AIM2, NLRC4, TRADD, FADD, MLKL, HNRNPAB, MARCKS

Caption: Signaling pathways of necrosis subtypes and apoptosis. Anterograde or retrograde orientations of the signaling pathway are indicated with blue or red arrows. Marker proteins for each necrosis subtype are shown in red letters. A similar cell signaling among subtypes is indicated with a black arrow. AIP: apoptosis-inducing factor, DEF: DNA fragmentation factor, CAD: caspase-activated DNase, MOMP: mitochondrial outer membrane permeabilization, MPT: membrane permeability transition, PRR: pattern recognition receptor, NLR: nucleotide-binding domain and leucin-rich repeat, NLRP3: NLR family PYD domain containing protein 3, NLRP1: NLR family PYD domain containing protein 1, NLRC4: NLR family CARD domain containing protein 4, AIM2: absent-in-melanoma-2, ASC: apoptosis-associated speckle-like protein containing a CARD.
